Receptor: GPR62
Organism: Homo sapiens
Protein name: G protein-coupled receptor 62

Ligands in cell-cell communication lists:
(-)-Morphine: listed by MetaLinksDB; metabolite binding; score 382
2-Arachidonyl Glycerol ether: listed by MetaLinksDB; metabolite binding; score 205
Acetaldehyde: listed by MetaLinksDB; metabolite binding; score 322
Adenosine: listed by MetaLinksDB; metabolite binding; score 237
Alfentanil: listed by MetaLinksDB; metabolite binding; score 273
Amitriptyline: listed by MetaLinksDB; metabolite binding; score 286
Amoxapine: listed by MetaLinksDB; metabolite binding; score 214
Amphetamine: listed by MetaLinksDB; metabolite binding; score 275
Anandamide: listed by MetaLinksDB; metabolite binding; score 211
C1QA (Complement C1q subcomponent subunit A): listed by ConnectomeDB2025; PMID 32894219
C1QB (Complement C1q subcomponent subunit B): listed by ConnectomeDB2025; PMID 32894219
C1QC (Complement C1q subcomponent subunit C): listed by ConnectomeDB2025; PMID 32894219
Carvedilol: listed by MetaLinksDB; metabolite binding; score 274
Chlorpromazine: listed by MetaLinksDB; metabolite binding; score 267
Ciprofloxacin: listed by MetaLinksDB; metabolite binding; score 282
Clenbuterol: listed by MetaLinksDB; metabolite binding; score 276
Cyclohexylamine: listed by MetaLinksDB; metabolite binding; score 307
D-Mannose: listed by MetaLinksDB; metabolite binding; score 322
Desipramine: listed by MetaLinksDB; metabolite binding; score 280
Dopamine: listed by MetaLinksDB; metabolite binding; score 374
Glycine: listed by MetaLinksDB; metabolite binding; score 283
Histamine: listed by MetaLinksDB; metabolite binding; score 511; metabolite activation
Norepinephrine: listed by MetaLinksDB; metabolite binding; score 249
Nortriptyline: listed by MetaLinksDB; metabolite binding; score 286
Oxymetazoline: listed by MetaLinksDB; metabolite binding; score 270
PA(16:0/16:0): listed by MetaLinksDB; metabolite binding; score 322
PE(16:0/16:0): listed by MetaLinksDB; metabolite binding; score 322
Palmitic acid: listed by MetaLinksDB; metabolite binding; score 467; metabolite activation
Polyoxyethylene 40 monostearate: listed by MetaLinksDB; metabolite binding; score 287
Prazosin: listed by MetaLinksDB; metabolite binding; score 366
Prostaglandin E1: listed by MetaLinksDB; metabolite binding; score 271
Prostaglandin E2: listed by MetaLinksDB; metabolite binding; score 309
Retinal: listed by MetaLinksDB; metabolite binding; score 322
Serotonin: listed by MetaLinksDB; metabolite binding; score 367
Tamsulosin: listed by MetaLinksDB; metabolite binding; score 325
Thioproperazine: listed by MetaLinksDB; metabolite binding; score 275
Thymidine: listed by MetaLinksDB; metabolite binding; score 205
Trazodone: listed by MetaLinksDB; metabolite binding; score 209
Trehalose: listed by MetaLinksDB; metabolite binding; score 322
Valsartan: listed by MetaLinksDB; metabolite binding; score 417; metabolite activation
beta-Ionone: listed by MetaLinksDB; metabolite binding; score 322